# toxin coregulated pilus biosynthesis protein Q
KEGG ortholog K10962
Symbol: tcpQ

[Pathways]
Biofilm formation - Vibrio cholerae (map05111)

[Modules]
Vibrio cholerae pathogenicity signature, toxin coregulated pilus (M00852)

[Functional classification]
KEGG Orthology (KO) > Brite Hierarchies > Protein families: signaling and cellular processes > Secretion system
Secretion system > Type II secretion system > Toxin co-regulated pilus biosynthesis protein

[References]
Ogierman MA et al. Comparison of the promoter proximal regions of the toxin-co-regulated tcp gene cluster in classical and El Tor strains of Vibrio cholerae O1. Gene 170:9-16 (1996) PMID:8621096
